GABARAPL1-PE (GABARAPL1 form II)
Signalling relations curated in SPIKE. Organism: Homo sapiens.
GABARAPL1 conjugated to PE

Complex with members: GABARAPL1, PE
Upstream: ATG4B inhibits (-) GABARAPL1-PE by proteolytic processing, acting on GABARAPL1. delipidates GABARAPL1 and enables recycling [Hemelaar 2003, PMID 14530254] [Chakrama 2010, PMID 20404487]
Interacts with: Autophagosome [PMID 20404487]